C5 Isoprenoids
==============

SwissLipids class SLM:000508834.
Parent class: Isoprenoids
ChEBI: CHEBI:35188
Lipid structures in the class: 2